Kinase: Cdk1 (cyclin dependent kinase 1)
Species: Gallus gallus
Database: PhosphoSitePlus kinase-substrate dataset
Notation: residue and position, then seven residues on each side, with modifiable residues in lower case

Substrates (3):
- CSNK2B (Casein kinase II subunit beta): S209 QAASNFKsPVKTIR_ (in vitro, mouse kinase)
- SRC (SRC proto-oncogene, non-receptor tyrosine kinase): T34 GGFPASQtPNKTAAP (in vitro, rat kinase); T46 AAPDTHRtPsRSFGT (in vitro, rat kinase); S72 NTSDTVTsPQRAGAL (in vitro, rat kinase)
- DES (desmin): T64 TFRTTRVtPLRTYGS in Filament_head (in vitro, mouse kinase); S6 __SQSYSsSQRVSsY (in vitro, mouse kinase); S22 RTFGGGTsPVFPRAs in Filament_head (in vitro, mouse kinase)
